Organism: Homo sapiens
Source: CollecTRI2
Regulator class: DNA-binding transcription factor
Content: signed links from curated resources and from text mining of abstracts (ExTRI2); counts in brackets are statements of an increase or a decrease

Activated targets (2):
- FOXO3 (forkhead box O3): ExTRI2; PMID 37057061
- AR (androgen receptor): ExTRI2, GOA (3 up, 0 down); PMID 11501969, 12044884

Repressed targets (3):
- CDKN1A (cyclin dependent kinase inhibitor 1A): ExTRI2; PMID 29545370
- STAT3 (signal transducer and activator of transcription 3): ExTRI2 (0 up, 2 down); PMID 15467733, 19330832
- IL1B (interleukin 1 beta): ExTRI2; PMID 19330832

Targets with no sign in the literature, given a positive sign by the database's default rules (5):
- CYBB (cytochrome b-245 beta chain): ExTRI2; PMID 24478191
- KLK2 (kallikrein related peptidase 2): ExTRI2; PMID 12124798
- KLK3 (kallikrein related peptidase 3): ExTRI2; PMID 12124798
- SLC2A4 (solute carrier family 2 member 4): ExTRI2; PMID 33475194
- SMARCA4 (SWI/SNF related BAF chromatin remodeling complex subunit ATPase 4): ExTRI2; PMID 29545370

Regulator: TMF1 (TATA element modulatory factor 1)
